Relations of Homo sapiens A2ML1 in Comparative Toxicogenomics Database, through Pathway Commons
Pathway Commons computed the links between genes from records about chemicals. Many just mean that two genes share a chemical or a treatment in the cited papers.

A2ML1 is affected by Aflatoxin B2 alpha [PMID 30157460]; CGP 52608 [PMID 28238834]; Lactic Acid [PMID 30851411]; N(alpha)-methyl-L-tryptophan [PMID 31054353]; aflatoxin B1 [PMID 30157460]; benzo[a]pyrene [PMID 27901495]; benzo[e]pyrene [PMID 30157460]; dioxygen [PMID 24236059]; ethylparaben [PMID 37690743]; methapyrilene [PMID 30157460]; nickel atom [PMID 24768652]; permethrin [PMID 37047231]; testosterone [PMID 33359661].
A2ML1 is in a complex with RORA.